Organism: Pseudomonas aeruginosa PAO1
Location: Cytoplasmic
General function: regulation of transcription, DNA-templated, transport, carbon utilization, cellular catabolic process
Specific function: sequence-specific DNA binding transcription factor activity, DNA binding

Gene Ontology
Function: sequence-specific DNA binding transcription factor activity; DNA binding
Process: regulation of transcription, DNA-templated; transport; carbon utilization; cellular catabolic process

Protein: fructose transport system repressor FruR (fruR, PA3563)